# alpha-onocerin synthase
EC 5.4.99.66
Class: Isomerases > Intramolecular transferases > Transferring other groups
Systematic name: pre-alpha-onocerin mutase (cyclizing, alpha-onocerin-forming)
Also called: LCD

Reaction
  pre-alpha-onocerin = alpha-onocerin

Reactions in KEGG
  Pre-alpha-onocerin <=> alpha-Onocerin (R11868)

Substrates
  pre-alpha-onocerin

Products
  alpha-onocerin

Comment
  Isolated from the plant Lycopodium clavatum.

Orthologs
  alpha-onocerin synthase (LCD, K22965)

History
  EC 5.4.99.66 created 2017

References
  Araki T et al. Onocerin Biosynthesis Requires Two Highly Dedicated Triterpene Cyclases in a Fern Lycopodium clavatum. Chembiochem 17:288-90 (2016) PMID:26663356
